A KEGG ortholog group

Reactions catalysed
- 3,4-Bis(7-chloroindol-3-yl)pyrrole-2,5-dicarboxylate + 4 Oxygen + 4 NADH + 4 H+ <=> Dichloroarcyriaflavin A + 2 CO2 + 6 H2O + 4 NAD+ (R09567)

Pathways
- Staurosporine biosynthesis (map00404)
- Metabolic pathways (map01100)
- Biosynthesis of secondary metabolites (map01110)

Modules
- Rebeccamycin biosynthesis, tryptophan => rebeccamycin (M00789)

This ortholog is flavin-dependent monooxygenase RebC.
KEGG ortholog K19886
Symbol: rebC
EC: 1.13.12.17
